One subsystem of iECNA114_1301, a genome-scale metabolic model of Escherichia coli NA114: 1 reaction and 1 gene.
The model file names no subsystems; reactions are grouped by the subsystem or pathway that their identifiers have in BiGG, VMH, KEGG or MetaCyc, so a group may be only a fragment of its pathway.

reaction | equation | compartment | EC | gene rule | PMID
Tryptophan transaminase | 2-Oxoglutarate + L-Tryptophan ⇌ L-Glutamate + Indolepyruvate C11H8NO3 | cytosol | 2.6.1.27 | ECNA114_4216 | -

Subsystem: Tryptophan metabolism